RHEA:79627: ajmaline N-methyltransferase

Enzyme classification: EC 2.1.1.393, ajmaline N-methyltransferase
Equation: norajmaline + S-adenosyl-L-methionine = 4-methylnorajmaline + S-adenosyl-L-homocysteine + H(+)
Left side:
- norajmaline [norajmaline(1+)]: CHEBI:77618; formula C19H25N2O2, charge 1; SMILES CC[C@H]1[C@@H]2C[C@H]3[C@@H]4Nc5ccccc5[C@]45CC([C@H]2[C@H]5O)[NH+]3[C@@H]1O
- S-adenosyl-L-methionine [S-adenosyl-L-methionine zwitterion]: CHEBI:59789; formula C15H23N6O5S, charge 1; SMILES C[S+](CC[C@H]([NH3+])C(=O)[O-])C[C@H]1O[C@@H](n2cnc3c(N)ncnc32)[C@H](O)[C@@H]1O
Right side:
- 4-methylnorajmaline: CHEBI:230510; formula C20H27N2O2, charge 1; SMILES CC[C@H]1[C@@H]2C[C@H]3[C@@H]4Nc5ccccc5[C@]45C[C@@H](C2[C@H]5O)[N+]3(C)[C@@H]1O
- S-adenosyl-L-homocysteine [S-adenosyl-L-homocysteine zwitterion]: CHEBI:57856; formula C14H20N6O5S, charge 0; SMILES Nc1ncnc2c1ncn2[C@@H]1O[C@H](CSCC[C@H]([NH3+])C(=O)[O-])[C@@H](O)[C@H]1O
- H(+) [hydron]: CHEBI:15378; formula H, charge 1; SMILES [H+]
Reaction SMILES (left to right): [H][C@@]12C3C[C@]4(C5=C(C=CC=C5)N[C@@]4([H])[C@]4([H])C[C@H]1[C@H](CC)[C@@H](O)[NH+]34)[C@@H]2O.C[S+](CC[C@H]([NH3+])C(=O)[O-])C[C@H]1O[C@@H](N2C=NC3=C2N=CN=C3N)[C@H](O)[C@@H]1O>>[H][C@@]12NC3=C(C=CC=C3)[C@]13C[C@H]1C([C@H]4C[C@]2([H])[N+]1(C)[C@H](O)[C@H]4CC)[C@H]3O.NC1=NC=NC2=C1N=CN2[C@@H]1O[C@H](CSCC[C@H]([NH3+])C(=O)[O-])[C@@H](O)[C@H]1O.[H+]
Status: approved, chemically balanced.
Cross-references: MetaCyc RXN-19990

Enzymes curated in Swiss-Prot (1 proteins, 1 organisms):
- Rauvolfia serpentina (Serpentine wood) (Ophioxylon serpentinum): ANMT, Ajmaline N-methyltransferase (A0A075D654; physiological direction left-to-right; experimental; PMID:27122470)

Literature: PMID:27122470
